Kinetic measurements of one enzymatic reaction
Bordetella bronchiseptica: 6-hydroxynicotinate 3-monooxygenase (EC 1.14.13.114), nicC (A0A0H3LKL4). Source: Mechanism of 6-Hydroxynicotinate 3-Monooxygenase, a Flavin-Dependent Decarboxylative Hydroxylase Involved in Bacterial Nicotinic Acid Degradation (PMID 30810301).
  - forward direction; cofactor FAD; rate law Sequential; recombinant; 25 °C; Km(NADH) 8.1e-06 ± 1.6e-06 M, Km(6-Hydroxynicotinate) 0.000118 ± 1.2e-05 M, Kd(6-Hydroxynicotinate) 5.8e-05 ± 1.2e-05 M, kcat/Km(6-Hydroxynicotinate) 4.2e+04 ± 8000 M^-1 s^-1, concentration(NADH) 2.5e-05 to 0.0002 M, concentration(unknown compound) 5e-08 M, kcat 5.1 ± 0.1 s^-1, concentration(6-Hydroxynicotinate) 5e-05 to 0.001 M
  - forward direction; cofactor FAD

Reaction: NADH + H+ + O2 + 6-Hydroxynicotinate <-> NAD+ + H2O + CO2 + 2,5-Dihydroxypyridine (SABIO-RK)